Konduru2020 - Genome-scale metabolic reconstruction and in silico analysis of rice leaf blight pathogen, Xanthomonas oryzae (BioModels MODEL1912100001): Glycolysis / Gluconeogenesis
Organism: Xanthomonas oryzae
16 reactions and 20 genes.

1. Enolase, EC 4.2.1.11
   D-Glycerate 2-phosphate ⇌ H2O + Phosphoenolpyruvate  (cytosol or cell or cytosol)
   Genes: XOO2963

2. Pyruvate kinase, EC 2.7.1.40
   ADP + H+ + Phosphoenolpyruvate ⇌ ATP + Pyruvate  (cytosol or cell or cytosol)
   Genes: XOO3413

3. ACALDOR, EC 1.2.1.3
   Acetaldehyde + H2O + Nicotinamide adenine dinucleotide → Acetate + 2 H+ + Nicotinamide adenine dinucleotide - reduced  (cytosol or cell or cytosol)
   Genes: XOO2240 or XOO3729

4. Phosphoglucomutase, EC 5.4.2.2
   D-Glucose 1-phosphate ⇌ D-Glucose 6-phosphate  (cytosol or cell or cytosol)
   Genes: XOO0498 or XOO0797

5. Glucose-6-phosphate isomerase, EC 5.3.1.9
   D-Glucose 6-phosphate ⇌ D-Fructose 6-phosphate  (cytosol or cell or cytosol)
   Genes: XOO2360

6. Phosphofructokinase, EC 2.7.1.90
   D-Fructose 6-phosphate + Diphosphate ⇌ D-Fructose 1,6-bisphosphate + H+ + Phosphate  (cytosol or cell or cytosol)
   Genes: XOO0962

7. Fructose-bisphosphatase, EC 3.1.3.11
   D-Fructose 1,6-bisphosphate + H2O → D-Fructose 6-phosphate + Phosphate  (cytosol or cell or cytosol)
   Genes: XOO0015

8. Fructose-bisphosphate aldolase, EC 4.1.2.13
   D-Fructose 1,6-bisphosphate ⇌ Dihydroxyacetone phosphate + D-glyceraldehyde 3-phosphate  (cytosol or cell or cytosol)
   Genes: XOO3412

9. Triose-phosphate isomerase, EC 5.3.1.1
   Dihydroxyacetone phosphate ⇌ D-glyceraldehyde 3-phosphate  (cytosol or cell or cytosol)
   Genes: XOO3238

10. Glyceraldehyde-3-phosphate dehydrogenase, EC 1.2.1.12
   D-glyceraldehyde 3-phosphate + Nicotinamide adenine dinucleotide + Phosphate ⇌ 3-Phospho-D-glyceroyl phosphate + H+ + Nicotinamide adenine dinucleotide - reduced  (cytosol or cell or cytosol)
   Genes: XOO1203

11. Phosphoglycerate kinase, EC 2.7.2.3
   3-Phospho-D-glycerate + ATP ⇌ 3-Phospho-D-glyceroyl phosphate + ADP  (cytosol or cell or cytosol)
   Genes: XOO3415

12. Hexokinase (D-glucose:ATP), EC 2.7.1.1
   ATP + D-Glucose ⇌ ADP + D-Glucose 6-phosphate + H+  (cytosol or cell or cytosol)
   Genes: XOO0332

13. Phosphoglycerate mutase, EC 5.4.2.1
   D-Glycerate 2-phosphate ⇌ 3-Phospho-D-glycerate  (cytosol or cell or cytosol)
   Genes: XOO1352 or XOO1460 or XOO3680

14. Glucokinase, EC 2.7.1.2
   Beta-D-Glucose + ATP → ADP + beta-D-glucose 6-phosphate + H+  (cytosol or cell or cytosol)
   Genes: XOO1785 or XOO2315

15. AG6PKI, EC 5.3.1.9
   beta-D-Fructose 6-phosphate ⇌ alpha-D-glucose 6 phosphate  (cytosol or cell or cytosol)
   Genes: XOO2360

16. G6PKI, EC 5.1.3.15
   alpha-D-glucose 6 phosphate → beta-D-glucose 6-phosphate  (cytosol or cell or cytosol)
   Genes: XOO0288

Genes: XOO3413, XOO2963, XOO2240, XOO3729, XOO0962, XOO0015, XOO2360, XOO0498, XOO0797, XOO3238, XOO1203, XOO3412, XOO3415, XOO1352, XOO1460, XOO3680, XOO1785, XOO2315, XOO0288, XOO0332